Pathway figure: Model for the regulation of Ste3p phosphorylation by the pheromone signaling pathway
Paper: Feedback Phosphorylation of the Yeast a-Factor Receptor Requires Activation of the Downstream Signaling Pathway  from G Protein through Mitogen-Activated Protein Kinase. Ying Feng, et al. Mol Cell Biol. 2000 Jan;20(2):563-574. PMC85133, F8

Caption: Model for the regulation of Ste3p phosphorylation by the pheromone signaling pathway. Results for Ste3p phosphorylation are explained here within the context of a model for Gβγ activation of the signaling pathway originally presented by Pryciak and Huntress (). In resting MATα cells (top), the Ste5p-kinase complex localizes to both the cytoplasm and the nucleus. With a-factor (aF) stimulation (bottom), the liganded receptor catalyzes the exchange of nucleotide, GTP for GDP, on the Gα subunit, with the consequent dissociation of Gα from Gβγ. Free Gβγ now serves as a plasma membrane binding site for the Ste5p-kinase complex. Localized to the plasma membrane, the Ste5p-kinase complex is now subject to activating phosphorylation of Ste11p by the PAK kinase Ste20p. This process leads to the sequential activation of the Ste5p-bound kinases: first Ste7p and then the MAPK Fus3p. Finally, activated Fus3p is expected to phosphorylate and thereby activate a plasma membrane-localized target that stimulates the phosphorylation of Ste3p. In this depiction, an unidentified receptor kinase is shown as the Fus3p target. Alternatively, as discussed in the text, Fus3p may act directly to phosphorylate the receptor protein.
